Dunnione
KEGG compound C10337

## Properties
Formula: C15H14O3
Exact mass: 242.0943
Mol weight: 242.27

## Cross-references
CAS: 33404-57-8
PubChem: 12523
ChEBI: 4723
KNApSAcK: C00002819
J-GLOBAL: J308.483C
